LINC00972 (Homo sapiens): relations recorded in Comparative Toxicogenomics Database

LINC00972 is affected by aflatoxin B1 [PMID 30157460].